SEED subsystem: Cell envelope-associated LytR-CpsA-Psr transcriptional attenuators

The LytR-CpsA-Psr family members are putative transmembrane proteins carrying a so-called LytR-CpsA-Psr domain, which is predicted to be extracellular. LytR was first described in Bacillus subtilis, where it acts as an attenuator of the expression of both itself and the divergently transcribed lytABC operon, which encodes a putative lipoprotein (LytA), an N-acetylmuramoyl-L-alanine amidase (LytC) and its modifier LytB (Lazarevic et al., 1992). CpsA is suggested to play a role in transcription activation of the capsular polysaccharide synthesis operon of Streptococcus agalactiae (Cieslewicz et al., 2001). Psr was initially proposed to be a repressor of penicillin-binding protein 5 (PBP5) synthesis in Enterococcus hirae (Massiddet al., 1996; however, see also (Sapunaric et al. 2003)). In contrast, the LytR homolog BrpA affects autolytic activity of Streptococcus mutans (Chatfield et al., 2005) and positively influences biofilm formation ability as well as acidic and oxidative stress tolerance (Wen et al., 2006). Furthermore, BrpA inactivation alters phagocytosis by human polymorphonuclear leukocytes and the outcome of bacteremia in a rat model.

All Gram-positive organisms possess LytR-CpsA-Psr proteins, except for the Mollicutes that seem to have lost this protein family in the course of diversification. In contrast, the LytR-CpsA-Psr domain was only observed in a minority of the Gram-negatives. Notably, most of the latter posses cell walls that show features of a typical Gram-positive cell wall, such as a thick, multilayered peptidoglycan, a high cross-linking extent, or polysaccharides cross-linked to the peptidoglycan (e.g. various Cyanobacteria, Chloroflexus aurantiacus, Deinococcus radiodurans, etc) (Hubscher et al., 2008)

Members of the LytR-CpsA-Psr family of cell envelope-associated attenuators are relevant for such virulence-associated functions as β-lactam resistance, biofilm formation, and stress tolerance. Although their precise function is still unknown, they are believed to play a role in ensuring cell envelope integrity (Hubscher et al., 2008)